ZFP36L1 (Homo sapiens): relations recorded in Comparative Toxicogenomics Database
This database curates links between chemicals and genes. Its gene-to-gene pairs are inferred by rule, often only because both genes are linked to the same chemical, so the cited papers may not show a direct effect.

ZFP36L1 has its expression controlled by ESR2 [PMID 20404318]; NAT10 [PMID 35877022]; TGFB1 [PMID 30165855].
ZFP36L1 is affected by (S)-colchicine [PMID 24211769]; 1-chloro-2,4-dinitrobenzene [PMID 17374397]; 17beta-estradiol [PMID 16474171, 19146866, 19167446, 20106945, 20404318, 30165855]; 2,2',4,4',5,5'-hexachlorobiphenyl [PMID 20638727]; 3,3',4,4'-tetrachlorobiphenyl [PMID 20638727]; 4-(ethoxymethylene)-2-phenyloxazol-5-one [PMID 17374397]; 5-aza-2'-deoxycytidine [PMID 17064661]; 8-Br-cAMP [PMID 22079614]; Aroclor 1254 [PMID 16934159]; Arsenic Trioxide [PMID 15725085, 21461292]; Delta(9)-tetrahydrocannabinol [PMID 18454173]; FR900359 [PMID 37730182]; Lactic Acid [PMID 30851411]; N(alpha)-methyl-L-tryptophan [PMID 31054353]; S-(1,2-dichlorovinyl)-L-cysteine [PMID 35811015]; adenine [PMID 24211769]; aflatoxin B1 [PMID 27153756]; all-trans-retinoic acid [PMID 21934132, 23830798]; aristolochic acid A [PMID 33212167]; benzo[a]pyrene [PMID 27901495]; bisphenol A [PMID 16474171, 33221593]; cadmium atom [PMID 35301059]; cadmium dichloride [PMID 12160620]; caffeine [PMID 35688186]; chloropicrin [PMID 26352163].
ZFP36L1 is affected by cisplatin [PMID 24211769, 27392435]; cobalt dichloride [PMID 19320972]; copper(II) oxide [PMID 22077320]; copper(II) sulfate [PMID 19549813]; curcumin [PMID 15713895]; cyclosporin A [PMID 20106945, 25562108]; depsipeptide [PMID 17064661]; dexamethasone [PMID 19146866]; dicrotophos [PMID 28302478]; dieldrin [PMID 31068361]; doxorubicin [PMID 29803840]; ethyl methanesulfonate [PMID 23649840, 24211769]; etoposide [PMID 24211769]; formaldehyde [PMID 23649840]; genistein [PMID 16474171]; iron dichloride [PMID 35984750]; ivermectin [PMID 32959892]; leflunomide [PMID 28988120]; lipopolysaccharide [PMID 35811015]; medroxyprogesterone acetate [PMID 19146866]; menadione [PMID 20044591]; methyl methanesulfonate [PMID 24211769]; methylmercury chloride [PMID 28001369]; mitomycin C [PMID 24211769]; nickel subsulfide [PMID 12760830].
ZFP36L1 is affected by nickel sulfate [PMID 16780908, 17374397]; paracetamol [PMID 17585979, 21420995, 29067470]; phenobarbital [PMID 19159669, 23091169]; polychlorobiphenyl [PMID 16474171]; progesterone [PMID 18037150]; promegestone [PMID 19146866]; quercetin [PMID 21632981]; sodium arsenite [PMID 12634122, 12760830]; sodium dichromate [PMID 12760830]; succimer [PMID 26378955]; temozolomide [PMID 31758290]; titanium dioxide [PMID 34973136]; valproic acid [PMID 26272509, 28001369].